Organism: Homo sapiens
Category: Metabolic

Compounds and other labels in the diagram:
Amino acids; Protein

Pathway: Populus alba pollen Drug Metabolism (SMP0128256)